Ortholog: PWWP domain-containing protein 2
KEGG ortholog K26100
Symbol: PWWP2

[Functional classification]
- KEGG Orthology (KO) > Brite Hierarchies > Protein families: genetic information processing > Chromosome and associated proteins
- Chromosome and associated proteins > Eukaryotic type > Chromatin remodeling factors > Other chromatin remodeling factors

[Genes in model organisms]
- Homo sapiens (human): PWWP2A, PWWP2B
- Mus musculus (house mouse): Pwwp2b, Pwwp2a
- Rattus norvegicus (rat): Pwwp2a, Pwwp2b
- Danio rerio (zebrafish): pwwp2a, pwwp2b

[Cross-references]
- GO: 0120325

[References]
- Punzeler S et al. Multivalent binding of PWWP2A to H2A.Z regulates mitosis and neural crest differentiation. EMBO J 36:2263-2279 (2017) doi:10.15252/embj.201695757
- Zhang T et al. A variant NuRD complex containing PWWP2A/B excludes MBD2/3 to regulate transcription at active genes. Nat Commun 9:3798 (2018) doi:10.1038/s41467-018-06235-9
